Olfr224 (MGI:MGI:3030058)
Organism: Mus musculus
Type: Gene Ontology causal activity model

Annotated activities:
- Or2t43 acts causally upstream of or within sensory perception of smell [sequence alignment: PMID 14611657]
- Or2t43 acts causally upstream of or within G protein-coupled receptor signaling pathway [sequence alignment: PMID 14611657]
- Or2t43 has olfactory receptor activity [sequence alignment: PMID 14611657]
Other statements:
- Or2t43 (located in membrane) [sequence alignment: PMID 14611657]